Trip13 (MGI:MGI:1916966)
Organism: Mus musculus
Type: Gene Ontology causal activity model

Annotated activities:
- Trip13 has identical protein binding; input Trip13 [PMID 11591653]
- Trip13 acts causally upstream of or within reciprocal meiotic recombination (occurs in spermatocyte) [PMID 17696610]
- Trip13 acts causally upstream of or within oocyte maturation (occurs in ovary) [PMID 17696610]
- Trip13 acts causally upstream of or within double-strand break repair (occurs in spermatocyte) [PMID 17696610]
- Trip13 acts causally upstream of or within spermatid development (occurs in testis; occurs in spermatocyte) [PMID 17696610]
- Trip13 acts causally upstream of or within male meiosis I (occurs in testis; occurs in spermatocyte) [PMID 17696610]
- Trip13 acts causally upstream of or within oocyte maturation (occurs in oocyte) [PMID 17696610]
- Trip13 acts causally upstream of or within female meiosis I (occurs in ovary) [PMID 17696610]
- Trip13 has protein binding; input Mad2l1bp [PMID 11591653]
- Trip13 has protein binding; input Slc52a3 [PMID 11591653]
- Trip13 has protein binding; input Ntrk2 [PMID 11591653]
- Trip13 has protein binding; input Dipk1a [PMID 11591653]
- Trip13 has protein binding; input Klhdc2 [PMID 11591653]
Other statements:
- Trip13 (located in male germ cell nucleus (part of spermatocyte; part of testis)) [PMID 17696610]